the visual cycle II (molluscs)

Source: MetaCyc pathway diagram

Processes:
1. a rhodopsin + hν => a metarhodopsin II
2. a metarhodopsin II + an 11-cis-retinal-[retinal-binding protein] => an all-trans-retinal-[retinal-binding protein] + a rhodopsin
   catalysed by: RALBP
3. a metaretinochrome + an all-trans-retinal-[retinal-binding protein] => an 11-cis-retinal-[retinal-binding protein] + a retinochrome
   catalysed by: RALBP
4. hν + a retinochrome => a metaretinochrome
5. an all-trans-retinal-[retinal-binding protein] + a metaretinochrome => an 11-cis-retinal-[retinal-binding protein] + a retinochrome
   catalysed by: RALBP
6. a metarhodopsin II + an 11-cis-retinal-[retinal-binding protein] => an all-trans-retinal-[retinal-binding protein] + a rhodopsin
   catalysed by: RALBP

Identifier: PWY-7041
